D-galactonate degradation: steps and enzymes across species

Class: Carbohydrate acid metabolism. Curated in 45 organisms.

Sub-pathway: D-glyceraldehyde 3-phosphate and pyruvate from D-galactonate
Step 1 of 3:
- D-galactonate dehydratase (EC 4.2.1.6), 43 proteins: D-galactonate = 2-dehydro-3-deoxy-D-galactonate + H2O
- D-galactonate dehydratase 1 (EC 4.2.1.6), 1 protein: D-galactonate = 2-dehydro-3-deoxy-D-galactonate + H2O
- D-galactonate dehydratase 2 (EC 4.2.1.6), 1 protein: D-galactonate = 2-dehydro-3-deoxy-D-galactonate + H2O
Step 2 of 3:
- 2-dehydro-3-deoxygalactonokinase (EC 2.7.1.58), 1 protein: 2-dehydro-3-deoxy-D-galactonate + ATP = 2-dehydro-3-deoxy-6-phospho-D-galactonate + ADP + H(+)
- Probable 2-dehydro-3-deoxygalactonokinase DgoK1 (EC 2.7.1.58), 1 protein: 2-dehydro-3-deoxy-D-galactonate + ATP = 2-dehydro-3-deoxy-6-phospho-D-galactonate + ADP + H(+)
Step 3 of 3:
- 2-dehydro-3-deoxy-6-phosphogalactonate aldolase (EC 4.1.2.21), 1 protein: 2-dehydro-3-deoxy-6-phospho-D-galactonate = D-glyceraldehyde 3-phosphate + pyruvate
- Probable 2-dehydro-3-deoxy-6-phosphogalactonate aldolase (EC 4.1.2.21), 1 protein: 2-dehydro-3-deoxy-6-phospho-D-galactonate = D-glyceraldehyde 3-phosphate + pyruvate
